Drug: Tipepidine citrate (JAN)
KEGG drug D02023

## Properties
* Formula: C15H17NS2. C6H8O7
* Exact mass: 467.1072
* Mol weight: 467.56

## Efficacy
* Antitussive, Expectorant

## Classification
* Anatomical Therapeutic Chemical (ATC) classification > R RESPIRATORY SYSTEM > R05 COUGH AND COLD PREPARATIONS > R05D COUGH SUPPRESSANTS, EXCL. COMBINATIONS WITH EXPECTORANTS > R05DB Other cough suppressants > R05DB24 Tipepidine
* Classification of Japanese OTC drugs > Agents for respiratory organs > 26 Antitussives and expectorants
* Risk category of Japanese OTC drugs > Second-class OTC drugs > Inorganic and organic chemicals > Tipepidine

## Comment
* ATC code: R05DB24
* Chemical structure group: DG01092
* Product (DG01092): D01495<JP>

## Cross-references
* CAS: 14698-07-8
* PubChem: 7849085
* LigandBox: D02023
